G10532(n+1) + H2O <=> D-Mannose + G10532(n)
KEGG reaction R06207

Equation
G10532(n+1) + H2O <=> D-Mannose + G10532(n)

Compounds
- H2O (C00001, H2O)
- D-Mannose (C00159, C6H12O6)

Enzymes
- beta-mannosidase (EC 3.2.1.25)

Comment
- Same as: R08614
